A KEGG ortholog group

## Reactions catalysed
- L-Fucono-1,5-lactone + H2O <=> L-Fuconate (R10689)

## Pathways
- Fructose and mannose metabolism (map00051)
- Metabolic pathways (map01100)
- Microbial metabolism in diverse environments (map01120)

## Functional classification
- Enzymes > 3. Hydrolases > 3.1  Acting on ester bonds > 3.1.1  Carboxylic-ester hydrolases > 3.1.1.120  this ortholog

This ortholog is L-fucono-1,5-lactonase.
KEGG ortholog K07046
EC: 3.1.1.120

## Cross-references
- COG: COG3618

## References
- Hobbs ME et al. Discovery of an L-fucono-1,5-lactonase from cog3618 of the amidohydrolase superfamily. Biochemistry 52:239-53 (2013) PMID:23214453
